Curated chemical-gene interactions, Comparative Toxicogenomics Database
Organism: Rattus norvegicus

The compound results in decreased activity of protein:
- Adra1a (PMID 11306708)

The compound binds to protein:
- Adra1d (PMID 9294627)

Interactions in context:
- the compound binds to and results in decreased activity of ADRA1A protein (PMID 15872040, 15951348, 19566752)
- the compound inhibits the reaction [Norepinephrine results in increased activity of ADRA1A protein] (PMID 10416824)

Effects on cell and tissue processes:
- the compound inhibits the reaction [Phenylephrine results in increased regulation of blood pressure], in Blood Vessels (PMID 7906241)
- the compound results in decreased regulation of blood pressure, in Blood Vessels (PMID 7906241)
- the compound results in increased regulation of heart rate, in Heart (PMID 7906241)

Compound: 5-methylurapidil (MeSH C057446)
